ZCCHC17: innate immunity interactions
Curated in InnateDB. Organism: Homo sapiens.

- ZBTB38 interacts with ZCCHC17 (physical association). anti bait coimmunoprecipitation, epithelial cell, embryonic kidney cell line, PMID 26186194